Organism: Arabidopsis thaliana
EC: 4.1.1.33

Function
Performs the first committed step in the biosynthesis of isoprene-containing compounds such as sterols and terpenoids (PubMed:10344201, PubMed:26216978). Is specific for (R)-5-diphosphomevalonate (MVAPP). The catalytic efficiency with (R)-5-phosphomevalonate (MVAP) as substrate is 10000-fold lower than for MVAPP (PubMed:26216978). Can complement a yeast mutant defective in MVD activity (PubMed:10344201).

Reactions catalysed
(R)-Mevalonic acid-5-pyrophosphate + Adenosine triphosphate => Isopentenyl pyrophosphate + Carbon dioxide + Phosphate + Adenosine diphosphate

Enzyme or complex: Diphosphomevalonate decarboxylase MVD1, peroxisomal (MVD1, UniProt O23722)